# pectate trisaccharide-lyase
EC 4.2.2.22
Class: Lyases > Carbon-oxygen lyases > Acting on polysaccharides
Systematic name: (1->4)-alpha-D-galacturonan reducing-end-trisaccharide-lyase
Also called: exopectate-lyase; pectate lyase A; PelA

Reaction
  eliminative cleavage of unsaturated trigalacturonate as the major product from the reducing end of polygalacturonic acid/pectate

Comment
  Differs in specificity from EC 4.2.2.9, pectate disaccharide-lyase, as the predominant action is removal of a trisaccharide rather than a disaccharide from the reducing end. Disaccharides and tetrasaccharides may also be removed [2].

History
  EC 4.2.2.22 created 2007

References
  Kluskens LD et al. Molecular and biochemical characterization of the thermoactive family 1 pectate lyase from the hyperthermophilic bacterium Thermotoga maritima. Biochem J 370:651-9 (2003) PMID:12443532
  Tamaru Y and Doi RH. Pectate lyase A, an enzymatic subunit of the Clostridium cellulovorans cellulosome. Proc Natl Acad Sci U S A 98:4125-9 (2001) PMID:11259664
  Berensmeier S et al. Cloning of the pelA gene from Bacillus licheniformis 14A and biochemical characterization of recombinant, thermostable, high-alkaline pectate lyase. Appl Microbiol Biotechnol 64:560-7 (2004) PMID:14673544
